Possible Homo sapiens genes, matched automatically to the figure's text: SLC7A5, AHR, ARNT

Caption: Schematic of MEHHP effect in LM cells. MEHHP stimulates tryptophan metabolism and increases AHR ligand production, which activates the AHR pathway and contributes to LM cell survival. XRE, Xenobiotic response element.
Paper: Mono-(2-ethyl-5-hydroxyhexyl) phthalate promotes uterine leiomyoma cell survival through tryptophan-kynurenine-AHR pathway activation. Takashi Iizuka, et al. Proc Natl Acad Sci U S A. 2022 Nov 22;119(47):e2208886119. PMC9704719, F6
Pathway figure: Mono-(2-ethyl-5-hydroxyhexyl) phthalate promotes uterine leiomyoma cell survival through tryptophan-kynurenine-AHR pathway activation
